Conversion of subendothelial macrophages into cholesterol-laden foam cells is believed to constitute the foundation of the atherosclerotic lesion
Targeting Innate Immunity for CV Benefit. Kathryn J. Moore, et al. Drug Discov Today Ther Strateg. ;5(1):15-23. PMC2678718, F1

The conversion of subendothelial macrophages into cholesterol-laden foam cells is believed to constitute the foundation of the atherosclerotic lesion. Native LDL has traditionally not been considered capable of generating foam cells because cells downregulate their LDL receptor number with increasing cellular cholesterol content, precluding lipid loading via this pathway []. Modification of LDL is therefore required to drive lipid uptake by alternative receptor pathways. Over the past thirty years, multiple means have been identified to alter LDL structure that facilitate its conversion of macrophages into lipid-laden foam cells. The widely accepted paradigm for the in vivo modification responsible for the alternative receptor binding behavior of LDL has been the oxidative modification hypothesis, most cogently proposed by Steinberg and colleagues in 1989 []. This theory posits that heightened oxidative stress in the vascular wall and its associated production of reactive oxygen and nitrogen species give rise to oxidized forms of LDL that are recognized by a family of scavenger receptors that we now recognize to be members of the innate immunity PRR class []. This family includes eight subclasses of structurally unrelated receptors that share the defining feature of being able to bind and internalize modified forms of LDL (; reviewed in []). As suggested by their name, these receptors also recognize and “scavenge” other modified-self and non-self ligands, including bacteria, apoptotic cells, anionic phospholipids and amyloid proteins. The phagocytic function of these evolutionarily ancient receptors is believed to have its roots in tissue remodeling and host defense, however new evidence suggests that scavenger receptors can also direct cellular signal transduction either alone, or by pairing with dedicated signaling receptors such as the Toll-like receptors [], which are discussed in greater detail below.

Text mining of the figure suggests these Homo sapiens genes: LYN, FYN, MARCO, CD68
